EC 1.18.1.2: ferredoxin-NADP+ reductase (BRENDA) (part 9 of 18)
Reaction: 2 reduced ferredoxin + NADP+ + H+ = 2 oxidized ferredoxin + NADPH

KM (continued):
- 0.01544 mM for NADPH (for FprB with FMN as cofactor, using Fe(III)-EDTA as electron acceptor); Pseudomonas putida [Yeom 2009a]
- 0.016 mM for NADPH (mutant lacking amino acids 81 to 118, pH 9.0, 25°C); Toxoplasma gondii [Pandini 2006]
- 0.0163 mM for NADPH (enzyme in soluble extract, with oxidized 2,6-dichlorophenolindophenol as cosubstrate, at pH 8.0, temperature not specified in the publication); Agarophyton chilense [Vorphal 2017]
- 0.017 mM for reduced ferredoxin (pH 8.0, 13°C, mutant Y308W); Pisum sativum [Nogues 2004]
- 0.018 mM for reduced ferredoxin (wild-type, pH 8.2, 25°C); Toxoplasma gondii [Pandini 2006]
- 0.01866 mM for NADH (for FprA with FAD as cofactor, using Fe(III)-EDTA as electron acceptor); Pseudomonas putida [Yeom 2009a]
- 0.0195 mM for NADPH (in 50 mM Tris-HCl, pH 8, at 30°C); Leptospira interrogans [Nascimento 2007]
- 0.0195 mM for oxidized [2Fe-2S]-[rubredoxin] (cosubstrate NADH, pH 7, 25°C); Chlorobaculum tepidum [Ittarat 2021]
- 0.0197 mM for NADPH (pH 7.0, 25°C, recombinant wild-type enzyme); Bacillus subtilis [Seo 2015b]
- 0.02 mM for NADPH (in a 2,6-dichlorophenolindophenol reduction assay); Cyanidium caldarium [Morsy 2008]
- 0.02 mM for NADPH (mutant Del267-272, substrate ferricyanide, pH 7.2, 25°C); Rhodobacter capsulatus [Bortolotti 2014]
- 0.02 mM for NADPH (with ferricyanide as cosubstrate, at pH 7.0 and 25°C); Bacillus subtilis [Seo 2014]
- 0.02 mM for oxidized ferredoxin (recombinant wild-type enzyme, pH 8.0, 25°C, ionic strength of 100 mM); Anabaena sp. [Faro 2002]
- 0.0207 mM for NADPH (mutant with additional tryptophan residue at the C-terminus, pH 8.0, 30°C); Pisum sativum [Musumeci 2011]
- 0.021 mM for oxidized [2Fe-2S]-[rubredoxin] (cosubstrate NADPH, pH 7, 25°C); Bacillus subtilis [Ittarat 2021]
- 0.021 mM for oxidized ferredoxin (recombinant wild-type enzyme, pH 8.0, 25°C, ionic strength of 200 mM); Anabaena sp. [Faro 2002]
- 0.022 mM for Fe(CN)63- (recombinant enzyme, pH 8.2, 25°C, with NADPH); Mycobacterium tuberculosis [Fischer 2002]
- 0.022 mM for NADPH (in an assay using 2,6-dichlorophenolindophenol as electron acceptor for mutant H286Q); Plasmodium falciparum [Crobu 2009]
- 0.023 mM for NADPH (mutant T155G/A160T/L263P/R264P/G265P, called PP5); Anabaena sp. [Peregrina 2009]
- 0.023 mM for oxidized ferredoxin (recombinant mutant E139D, pH 8.0, 25°C, ionic strength of 100 mM); Anabaena sp. [Faro 2002]
- 0.023 mM for oxidized ferredoxin (recombinant wild-type enzyme, pH 8.0, 25°C, ionic strength of 28 mM); Anabaena sp. [Faro 2002]
- 0.02363 mM for NADH (for FprA in a cytochrome c assay, using Pseudomonas putida [2Fe-2S]-ferredoxin FdA as electron acceptor); Pseudomonas putida [Yeom 2009b]
- 0.0242 mM for NADPH (pH 6.8, temperature not specified in the publication, recombinant enzyme); Cryptosporidium parvum [Lei 2010]
- 0.028 mM for NADPH; Pisum sativum [Bowsher 1993]
- 0.02967 mM for NADPH (for FprB in a flavin free assay, using Fe(III)-EDTA as electron acceptor); Pseudomonas putida [Yeom 2009a]
- 0.03 mM for NADPH; Spinacia oleracea [Batie 1984a]
- 0.03-0.0547 mM for iodonitrotetrazolium violet (4 different fractions after ferredoxin-Sepharose chromatography); Euglena gracilis [Spano 1987]
- 0.032 mM for NADPH (mutant A266Y, substrate ferricyanide, pH 7.2, 25°C); Rhodobacter capsulatus [Bortolotti 2014]
- 0.032 mM for oxidized [2Fe-2S]-[rubredoxin] (cosubstrate NADPH, pH 7, 25°C); Chlorobaculum tepidum [Ittarat 2021]
- 0.033 mM for NADPH (recombinant enzyme, pH 8.0, 30°C); Chlamydomonas reinhardtii [Decottignies 2003]
- 0.033-0.062 mM for NADPH (NADPH-2,6-dichlorophenol indophenol diaphorase activity); Anabaena cylindrica [Rowell 1981]
- 0.035 mM for NADPH (both wild-type and mutant Q242R); Toxoplasma gondii [Thomsen-Ziegler 2004]
- 0.035 mM for NADPH (pH 7.0, 15°C, wild-type leaf isozyme, diaphorase activity); Spinacia oleracea [Aliverti 2004]
- 0.036 mM for NADPH (25°C, pH 8.2); Plasmodium falciparum [Milani 2007]
- 0.036 mM for NADPH (in an assay using K3Fe(CN)6 as electron acceptor); Plasmodium falciparum [Crobu 2009]
- 0.036 mM for NADPH (with K3Fe(CN)6 as cosubstrate, at 25°C, in 100 mM Tris-HCl (pH 8.2)); Plasmodium falciparum [Milani 2007]
- 0.036 mM for oxidized 2,6-dichlorophenolindophenol (diaphorase activity enzyme I); Arthrospira platensis [Masaki 1979]
- 0.036-0.043 mM for NADPH (multiple forms of ferredoxin-NADP+ reductase); Spinacia oleracea [Gozzer 1977]
- 0.039 mM for NADPH (mutant A266Y/Del267-272, substrate 2,6-dichlorophenolindophenol, pH 7.2, 25°C); Rhodobacter capsulatus [Bortolotti 2014]
- 0.039 mM for oxidized ferredoxin (pH 7.5, 25°C); Chlamydomonas reinhardtii [Terauchi 2009]
- 0.0394 mM for NADH (mutant T155G/A160T/L263P/Y303S, called PP3CT); Anabaena sp. [Peregrina 2009]
- 0.0396 mM for Fe(III)-EDTA (in the presence of 0.15 mM Fe(III)-EDTA, in the absence of free flavin, in 50 mM sodium phosphate (pH 7.0), at 25°C); Escherichia coli [Takeda 2010]
- 0.043 mM for NADPH (mutant A266Y, substrate 2,6-dichlorophenolindophenol, pH 7.2, 25°C); Rhodobacter capsulatus [Bortolotti 2014]
- 0.043 mM for NADPH (mutant A266Y/Del267-272, substrate ferricyanide, pH 7.2, 25°C); Rhodobacter capsulatus [Bortolotti 2014]
- 0.047 mM for oxidized 2,6-dichlorophenolindophenol (diaphorase activity enzyme II); Arthrospira platensis [Masaki 1979]
- 0.049 mM for Ferredoxin (35 kDa enzyme); Spinacia oleracea [Aliverti 1990]
- 0.05 mM for NADPH (using 2-(4-iodophenyl)-3-(4-nitrophenyl)-5-phenyltetrazolium chloride as electron acceptor); Plasmodium falciparum [Balconi 2009]
- 0.051 mM for reduced ferredoxin (pH 8.0, 13°C, mutant Y303F); Anabaena sp. [Nogues 2004]
- 0.053 mM for Ferredoxin (32 kDa enzyme); Spinacia oleracea [Aliverti 1990]
- 0.056 mM for reduced 2,6-dichlorophenolindophenol (recombinant enzyme, pH 8.2, 25°C, with NADH); Mycobacterium tuberculosis [Fischer 2002]
- 0.05625 mM for NADH (for FprA in a flavin free assay, using Fe(III)-EDTA as electron acceptor); Pseudomonas putida [Yeom 2009a]
- 0.057 mM for NADPH (in an assay using K3Fe(CN)6 as electron acceptor for mutant H286Q); Plasmodium falciparum [Crobu 2009]
- 0.058 mM for reduced 2,6-dichlorophenolindophenol (recombinant enzyme, pH 8.2, 25°C, with NADPH); Mycobacterium tuberculosis [Fischer 2002]
- 0.059 mM for NADPH (diaphorase activity enzyme I); Arthrospira platensis [Masaki 1979]
- 0.0632 mM for NADH (for FprA in a flavin free assay, using 2,6-dichlorophenolindophenol as electron acceptor); Pseudomonas putida [Yeom 2009b]
- 0.064 mM for NADH (mutant T155G/A160T/L263P/R264P/G265P, called PP5); Anabaena sp. [Peregrina 2009]
- 0.067 mM for NADPH (diaphorase activity enzyme II); Arthrospira platensis [Masaki 1979]
- 0.068 mM for oxidized 2,6-dichlorophenolindophenol (recombinant enzyme, pH 8.2, 25°C, with Fe(CN)63-); Mycobacterium tuberculosis [Fischer 2002]
- 0.071 mM for NADPH (in an assay using 2,6-dichlorophenolindophenol as electron acceptor); Plasmodium falciparum [Crobu 2009]
- 0.083 mM for oxidized 2,6-dichlorophenolindophenol (recombinant enzyme, pH 8.2, 25°C, with 2,6-dichlorophenolindophenol); Mycobacterium tuberculosis [Fischer 2002]
- 0.085 mM for NADPH (wild-type, substrate 2,6-dichlorophenolindophenol, pH 7.2, 25°C); Rhodobacter capsulatus [Bortolotti 2014]
- 0.093 mM for NADPH (wild-type, substrate ferricyanide, pH 7.2, 25°C); Rhodobacter capsulatus [Bortolotti 2014]
- 0.095 mM for 2-(p-iodophenyl)-3-(p-nitrophenyl)-5-phenyltetrazolium chloride (at 25°C in 200 mM Tris-HCl (pH 9.0), containing 70 mM NaCl and 0.1% Triton-X100); Plasmodium falciparum [Milani 2007]
- 0.097-0.1 mM for K3Fe(CN)6; Spinacia oleracea [Gozzer 1977]
- 0.1 mM for oxidized ferredoxin (recombinant mutant E139D, pH 8.0, 25°C, ionic strength of 28 mM); Anabaena sp. [Faro 2002]
- 0.1076 mM for NADH (for FprA in a flavin free assay, using Fe(III)-citrate as electron acceptor); Pseudomonas putida [Yeom 2009a]
- 0.131 mM for NADP+; Hydrogenobacter thermophilus [Ikeda 2009]
- 0.14 mM for NADPH (in an assay using 2,6-dichlorophenolindophenol as electron acceptor for mutant H286K); Plasmodium falciparum [Crobu 2009]
- 0.207 mM for NADH (pH 7, 25°C); Chlorobaculum tepidum [Ittarat 2021]
- 0.29 mM for ferricyanide (at pH 7.0 and 25°C); Bacillus subtilis [Seo 2014]
- 0.35 mM for NADPH (cosubstrate 2-(p-iodophenyl)-3-(p-nitrophenyl)-5-phenyltetrazolium chloride, 25°C, pH 9.0); Plasmodium falciparum [Milani 2007]
- 0.35 mM for NADPH (with 2-(p-iodophenyl)-3-(p-nitrophenyl)-5-phenyltetrazolium chloride as cosubstrate, at 25°C, in 100 mM Tris-HCl (pH 8.2)); Plasmodium falciparum [Milani 2007]
- 0.37 mM for NADPH (in an assay using K3Fe(CN)6 as electron acceptor for mutant H286L); Plasmodium falciparum [Crobu 2009]
- 0.39 mM for NADH (mutant T155G/A160T/L263P, called PP3); Anabaena sp. [Peregrina 2009]
- 0.4 mM for NADPH (in an assay using 2,6-dichlorophenolindophenol as electron acceptor for mutant H286A); Plasmodium falciparum [Crobu 2009]
- 0.4 mM for oxidized ferredoxin (recombinant mutant E139D, pH 8.0, 25°C, ionic strength of 200 mM); Anabaena sp. [Faro 2002]
- 0.46 mM for reduced 2,5-dibromo-3-methyl-6-isopropyl-p-benzoquinone (at pH 7.5 and 22°C); Synechocystis sp. [Szczepaniak 2013]
- 0.52 mM for NADPH (in an assay using K3Fe(CN)6 as electron acceptor for mutant H286A); Plasmodium falciparum [Crobu 2009]
- 0.54 mM for oxidized ferredoxin (with NADPH, pH 7.0, 24°C); Bacillus subtilis [Seo 2004]
- 0.57 mM for NADPH (2,6-dichlorophenolindophenol reduction, pH 7.0, 24°C); Bacillus subtilis [Seo 2004]
- 0.72 mM for NADH (25°C, pH 8.2); Plasmodium falciparum [Milani 2007]
- 0.72 mM for NADH (with K3Fe(CN)6 as cosubstrate, at 25°C, in 100 mM Tris-HCl (pH 8.2)); Plasmodium falciparum [Milani 2007]
- 0.8 mM for NADH (wild type enzyme of Anabaena sp.); Anabaena sp. [Peregrina 2009]
- 0.8 mM for NADPH (diaphorase activity, pH 8.0); Rhodobacter capsulatus [Bittel 2003]
- 1.25 mM for NADH (mutant T155G/A160T/S223D/Y235F/L263P/R264P/G265P, called AMP2PP5); Anabaena sp. [Peregrina 2009]
- 1.323 mM for NADH (mutant T155G/A160T/S223D/L263P/R264P/G265P, called AMP1PP5); Anabaena sp. [Peregrina 2009]
- 1.366 mM for NADPH (mutant T155G/A160T/S223D/L263P/R264P/G265P, called AMP1PP5); Anabaena sp. [Peregrina 2009]
- 3.3 mM for NADH (pH 8.0, temperature not specified in the publication); Xanthomonas axonopodis [Tondo 2011]
- 3.77 mM for NAD+; Spinacia oleracea [Shin 1971]
- 4.2 mM for NADH (pH 7.0, 15°C, recombinant chimeric enzyme); Spinacia oleracea [Aliverti 2004]

kcat:
- low efficiency; Rhodobacter capsulatus, Azotobacter vinelandii [Ceccarelli 2004]
- the low efficiency is intrinsic to the reductase itself; Escherichia coli [Ceccarelli 2004]
- 0.0003 s-1 for NADPH (mutant T155G/A160T/S223D/L263P/R264P/G265P, called AMP1PP5); Anabaena sp. [Peregrina 2009]
- 0.0005 s-1 for NADH (mutant T155G/A160T/S223D/Y235F/L263P/R264P/G265P, called AMP2PP5); Anabaena sp. [Peregrina 2009]
- 0.0039 s-1 for reduced flavodoxin II (pH 8.0, 25°C); Escherichia coli [Wan 2002]
- 0.004 s-1 for reduced flavodoxin (flavodoxin I or II); Escherichia coli [Ceccarelli 2004]
- 0.0042 s-1 for reduced flavodoxin I (pH 8.0, 25°C); Escherichia coli [Wan 2002]
- 0.008 s-1 for NADH (mutant T155G/A160T/S223D/L263P/R264P/G265P, called AMP1PP5); Anabaena sp. [Peregrina 2009]
- 0.15 s-1 for oxidized ferredoxin (with NADPH); Escherichia coli [Carrillo 2003]
- 0.15 s-1 for reduced ferredoxin; Escherichia coli [Ceccarelli 2004]
- 0.15 s-1 for reduced ferredoxin (pH 8.0, 25°C); Escherichia coli [Wan 2002]
- 0.16 s-1 for NADH (wild type enzyme of Anabaena sp.); Anabaena sp. [Peregrina 2009]
- 0.24 s-1 for NADPH (pH 7.4, temperature not specified in the publication, recombinant enzyme); Cryptosporidium parvum [Lei 2010]
- 0.25 s-1 for reduced flavodoxin (pH 8.0); Rhodobacter capsulatus [Bittel 2003]
- 0.33 s-1 for NADH (mutant T155G/A160T/L263P, called PP3); Anabaena sp. [Peregrina 2009]
- 0.4 s-1 for NADH (ferredoxin reduction, pH 7.0, 24°C); Bacillus subtilis [Seo 2004]
- 0.43 s-1 for reduced 2,5-dibromo-3-methyl-6-isopropyl-p-benzoquinone (at pH 7.5 and 22°C); Synechocystis sp. [Szczepaniak 2013]
- 0.43 s-1 for reduced ferricyanide (at pH 8.7 and 22°C); Synechocystis sp. [Szczepaniak 2013]
- 0.6 s-1 for NADPH (pH 8.2, temperature not specified in the publication, recombinant enzyme); Cryptosporidium parvum [Lei 2010]
- 0.65 s-1 for NADH (mutant T155G/A160T/L263P/R264P/G265P, called PP5); Anabaena sp. [Peregrina 2009]
- 1 s-1 for NADPH (mutant Del267-272, substrate 2,6-dichlorophenolindophenol, pH 7.2, 25°C); Rhodobacter capsulatus [Bortolotti 2014]
- 1 s-1 for reduced ferredoxin; Azotobacter vinelandii [Ceccarelli 2004]
- 1 s-1 for reduced ferredoxin (pH 8.0, 13°C, mutant Y303W); Anabaena sp. [Nogues 2004]
- 1.16 s-1 for NADH (for FprA in a flavin free assay, using K3Fe(CN)6 as electron acceptor); Pseudomonas putida [Yeom 2009b]
- 1.91 s-1 for NADPH (for FprB in a flavin free assay, using Fe(III)-EDTA as electron acceptor); Pseudomonas putida [Yeom 2009a]
- 10 s-1 for NADH (for FprA with FAD as cofactor, using Fe(III)-citrate as electron acceptor); Pseudomonas putida [Yeom 2009a]
- 10.1 s-1 for NADPH (mutant bearing an artificial metal binding site of nine amino acids at the C-terminus, presence of Zn2+, 30°C, pH 8.0); Pisum sativum [Catalano-Dupuy 2006]
- 10.18 s-1 for NADH (for FprA with FAD as cofactor, using Fe(III)-EDTA as electron acceptor); Pseudomonas putida [Yeom 2009a]
- 10.28 s-1 for NADPH (for FprB with FAD as cofactor, using Fe(III)-EDTA as electron acceptor); Pseudomonas putida [Yeom 2009a]
- 10.64 s-1 for NADH (for FprB in a flavin free assay, using Fe(III)-citrate as electron acceptor); Pseudomonas putida [Yeom 2009a]
- 10.77 s-1 for NADPH (for FprB with FAD as cofactor, using Fe(III)-citrate as electron acceptor); Pseudomonas putida [Yeom 2009a]
- 100 s-1 for NADPH (NADPH cytochrome c reductase activity, ferredoxin); Trichormus variabilis [Pueyo 1989]
- 1012 s-1 for NADPH (pH 7.0, 25°C, recombinant wild-type enzyme); Bacillus subtilis [Seo 2015b]
- 104 s-1 for reduced flavodoxin (wild-type, pH 7.5, temperature not specified in the publication); Triticum aestivum [Bowsher 2011]
- 105 s-1 for NADPH (NADPH-dichlorophenol indophenol diaphorase activity); Trichormus variabilis [Sancho 1988]
- 11.18 s-1 for NADPH (for FprA with FMN as cofactor, using Fe(III)-EDTA as electron acceptor); Pseudomonas putida [Yeom 2009a]
- 11.92 s-1 for NADPH (for FprB in a flavin free assay, using Fe(III)-citrate as electron acceptor); Pseudomonas putida [Yeom 2009a]
- 115 s-1 for reduced ferredoxin I (pH 7.0, 15°C, wild-type root isozyme); Spinacia oleracea [Aliverti 2004]
- 117 s-1 for reduced ferredoxin (recombinant mutant E139Q, pH 8.0, 25°C, ionic strength of 28 mM); Anabaena sp. [Faro 2002]
- 12 s-1 for NADPH (mutant A266Y/Del267-272, substrate ferricyanide, pH 7.2, 25°C); Rhodobacter capsulatus [Bortolotti 2014]
- 12.5 s-1 for NADPH (in presence of Cd2+); Spinacia oleracea [Grzyb 2004]
- 12.6 s-1 for dibromothymoquinone (in presence of Cd2+); Spinacia oleracea [Grzyb 2004]
- 120 s-1 for reduced ferredoxin (recombinant mutant E139K, pH 8.0, 25°C, ionic strength of 200 mM); Anabaena sp. [Faro 2002]
- 121.9 s-1 for NADPH (pH 8.0, temperature not specified in the publication); Xanthomonas axonopodis [Tondo 2011]
- 125 s-1 for NADPH (in an assay using K3Fe(CN)6 as electron acceptor); Plasmodium falciparum [Crobu 2009]
- 128.2 s-1 for reduced flavodoxin (mutant bearing an N-terminal region with the full wheat KISKK domain, pH 7.5, temperature not specified in the publication); Triticum aestivum [Bowsher 2011]
- 13.2 s-1 for NADH (for FprB with FAD as cofactor, using Fe(III)-EDTA as electron acceptor); Pseudomonas putida [Yeom 2009a]
- 13.8 s-1 for reduced flavodoxin mutant W57E (using cytochrome c as electron acceptor, for mutant W57E); Anabaena sp. [Goni 2008]
- 130 s-1 for reduced ferredoxin (mutant lacking pH 8.2, 25°C); Toxoplasma gondii [Pandini 2006]
- 135 s-1 for reduced ferredoxin (recombinant wild-type enzyme, pH 8.0, 25°C, ionic strength of 200 mM); Anabaena sp. [Faro 2002]
- 139 s-1 for reduced ferredoxin (pH 8.0, 13°C, wild-type enzyme); Pisum sativum [Nogues 2004]
- 139.4 s-1 for reduced flavodoxin (mutant with an extended N-terminal region to include the EAxxPA motif of maize, pH 7.5, temperature not specified in the publication); Triticum aestivum [Bowsher 2011]
- 14 s-1 for reduced flavodoxin (recombinant wild-type enzyme, pH 8.0, 25°C, ionic strength of 200 mM); Anabaena sp. [Faro 2002]
- 14 s-1 for reduced flavodoxin mutant I59E/I92E (using cytochrome c as electron acceptor, for mutant I59E/I92E); Anabaena sp. [Goni 2008]
- 14.3 s-1 for NADPH (pH 7.4, 25°C, recombinant enzyme); Brucella ovis [Perez-Amigot 2019]
- 147 s-1 for reduced ferredoxin II (ferredoxin mutant Q39R/S28E, pH 7.5, 25°C); Equisetum arvense [Teshima 2003]
- 148 s-1 for reduced ferredoxin (recombinant mutant E139D, pH 8.0, 25°C, ionic strength of 200 mM); Anabaena sp. [Faro 2002]
- 15.3 s-1 for reduced flavodoxin mutant I59A/I92A (using cytochrome c as electron acceptor, for mutant I59A/I92A); Anabaena sp. [Goni 2008]
- 155 s-1 for reduced ferredoxin (recombinant mutant E139K, pH 8.0, 25°C, ionic strength of 100 mM); Anabaena sp. [Faro 2002]
- 16.2 s-1 for NADPH (pH 7.0, 25°C, recombinant mutant Y50S); Bacillus subtilis [Seo 2015b]
- 16.44 s-1 for NADH (for FprB with FMN as cofactor, using Fe(III)-citrate as electron acceptor); Pseudomonas putida [Yeom 2009a]
- 16.5 s-1 for oxidized [2Fe-2S]-[rubredoxin] (cosubstrate NADH, pH 7, 25°C); Chlorobaculum tepidum [Ittarat 2021]
- 17 s-1 for reduced flavodoxin (recombinant mutant E139K, pH 8.0, 25°C, ionic strength of 28 mM); Anabaena sp. [Faro 2002]
- 17.47 s-1 for NADH (for FprB with FMN as cofactor, using Fe(III)-EDTA as electron acceptor); Pseudomonas putida [Yeom 2009a]
- 17.5 s-1 for NADPH (in an assay using 2,6-dichlorophenolindophenol as electron acceptor for mutant H286A); Plasmodium falciparum [Crobu 2009]
- 174 s-1 for reduced ferredoxin (recombinant enzyme, pH 8.0, 30°C); Chlamydomonas reinhardtii [Decottignies 2003]
- 176 s-1 for reduced ferredoxin (recombinant mutant E139K, pH 8.0, 25°C, ionic strength of 28 mM); Anabaena sp. [Faro 2002]
- 177 s-1 for reduced ferredoxin I (wild-type cofactor, pH 7.5, 25°C); Equisetum arvense [Teshima 2003]
- 183 s-1 for NADPH (pH 7.0, 25°C, recombinant mutant Y50W); Bacillus subtilis [Seo 2015b]
- 185 s-1 for NADPH (in an assay using K3Fe(CN)6 as electron acceptor for mutant H286Q); Plasmodium falciparum [Crobu 2009]
- 19 s-1 for reduced flavodoxin (recombinant wild-type enzyme, pH 8.0, 25°C, ionic strength of 100 mM); Anabaena sp. [Faro 2002]
- 19 s-1 for reduced flavodoxin mutant I59A (using cytochrome c as electron acceptor, for mutant I59A); Anabaena sp. [Goni 2008]
- 19.24 s-1 for NADH (for FprB with FAD as cofactor, using Fe(III)-citrate as electron acceptor); Pseudomonas putida [Yeom 2009a]
- 19.4 s-1 for oxidized ferredoxin (mutant with an insertion of the iloop of Pisum sativum enzyme, pH 8.0, 30°C); Escherichia coli [Musumeci 2011]
- 192 s-1 for reduced ferredoxin (recombinant mutant E139D, pH 8.0, 25°C, ionic strength of 100 mM); Anabaena sp. [Faro 2002]
- 2 s-1 for NADH (mutant lacking the beta-hairpin, pH 8.0, 30°C); Pisum sativum [Musumeci 2011]
- 2-8 s-1 for reduced flavodoxin (recombinant mutant E139K, pH 8.0, 25°C, ionic strength of 200 mM); Anabaena sp. [Faro 2002]
- 2.2 s-1 for NADPH (wild-type, 30°C, pH 8.0); Pisum sativum [Catalano-Dupuy 2006]
- 2.5 s-1 for reduced ferredoxin (pH 8.0, 13°C, mutant Y308W); Pisum sativum [Nogues 2004]
- 2.5 s-1 for reduced flavodoxin (pH 8.0, 13°C, mutant Y303W); Anabaena sp. [Nogues 2004]
- 20 s-1 for NADPH (wild-type, substrate 2,6-dichlorophenolindophenol, pH 7.2, 25°C); Rhodobacter capsulatus [Bortolotti 2014]
- 20 s-1 for reduced flavodoxin (recombinant mutant E139Q, pH 8.0, 25°C, ionic strength of 200 mM); Anabaena sp. [Faro 2002]
- 20.38 s-1 for NADPH (for FprB with FMN as cofactor, using Fe(III)-EDTA as electron acceptor); Pseudomonas putida [Yeom 2009a]
- 200 s-1 for reduced ferredoxin (above, electron transfer via the enzyme to NADP+); Anabaena sp. [Carrillo 2003]
- 200 s-1 for reduced ferredoxin (pH 8.0, 13°C, wild-type enzyme); Anabaena sp. [Nogues 2004]
- 200-600 s-1 for reduced ferredoxin; Spinacia oleracea, Anabaena sp. [Ceccarelli 2004]
- 209 s-1 for reduced ferredoxin (recombinant wild-type enzyme, pH 8.0, 25°C, ionic strength of 100 mM); Anabaena sp. [Faro 2002]
- 21 s-1 for 2,6-dichlorophenolindophenol (recombinant enzyme, pH 8.2, 25°C, with NADH); Mycobacterium tuberculosis [Fischer 2002]
- 21.71 s-1 for NADPH (pH 6.8, temperature not specified in the publication, recombinant enzyme); Cryptosporidium parvum [Lei 2010]
- 21.72 s-1 for NADPH (for FprB with FMN as cofactor, using Fe(III)-citrate as electron acceptor); Pseudomonas putida [Yeom 2009a]
- 213 s-1 for NADPH (with 2 mM ferricyanide in 20 mM HEPES-NaOH buffer, at pH 7.0 and 25°C); Chlorobaculum tepidum [Seo 2018]
- 22.6 s-1 for NADPH (with oxidized 2,6-dichlorophenolindophenol as cosubstrate, at pH 8.0 and 25°C); Xanthomonas citri pv. citri [Martinez-Julvez 2018]
- 22.7 s-1 for NADPH (2,6-dichlorophenolindophenol reduction, pH 7.0, 24°C); Bacillus subtilis [Seo 2004]
- 22.8 s-1 for oxidized ferredoxin (wild-type, pH 8.0, 30°C); Escherichia coli [Musumeci 2011]
- 222 s-1 for NADPH (wild-type, substrate ferricyanide, pH 7.2, 25°C); Rhodobacter capsulatus [Bortolotti 2014]
- 225 s-1 for NADPH (electron transfer via the enzyme to oxidized ferredoxin and further to cytochrome c); Anabaena sp. [Carrillo 2003]
- 225 s-1 for reduced ferredoxin (recombinant wild-type enzyme, pH 8.0, 25°C, ionic strength of 28 mM); Anabaena sp. [Faro 2002]
- 225-520 s-1 for NADPH (electron transfer via the enzyme to K3Fe(CN)6); Anabaena sp. [Carrillo 2003]
- 23.2 s-1 for NADPH; Spinacia oleracea [Grzyb 2004]
- 23.3 s-1 for reduced flavodoxin (pH 8.0, 13°C, wild-type enzyme); Anabaena sp. [Nogues 2004]
- 23.3 s-1 for reduced flavodoxin (using cytochrome c as electron acceptor); Anabaena sp. [Goni 2008]
- 23.9 s-1 for reduced ferredoxin (pH 8.0, 13°C, mutant Y308F); Pisum sativum [Nogues 2004]
- 233 s-1 for NADPH (NADPH-ferredoxin-cytochrome c reductase activity); Trichormus variabilis [Sancho 1988]
- 24 s-1 for reduced flavodoxin (recombinant wild-type enzyme, pH 8.0, 25°C, ionic strength of 28 mM); Anabaena sp. [Faro 2002]
- 24.5 s-1 for NADPH (mutant with an insertion of the iloop of Pisum sativum enzyme, pH 8.0, 30°C); Escherichia coli [Musumeci 2011]
- 24.8 s-1 for oxidized [2Fe-2S]-[rubredoxin] (cosubstrate NADPH, pH 7, 25°C); Chlorobaculum tepidum [Ittarat 2021]
- 248 s-1 for oxidized Fdx2 (pH 7.5, 25°C); Chlamydomonas reinhardtii [Terauchi 2009]
- 25 s-1 for dibromothymoquinone; Spinacia oleracea [Grzyb 2004]
- 25 s-1 for reduced flavodoxin (recombinant mutant E139Q, pH 8.0, 25°C, ionic strength of 100 mM); Anabaena sp. [Faro 2002]
- 25 s-1 for reduced flavodoxin (recombinant mutant E139Q, pH 8.0, 25°C, ionic strength of 28 mM); Anabaena sp. [Faro 2002]
- 25.6 s-1 for 2,6-dichlorophenolindophenol (recombinant enzyme, pH 8.2, 25°C, with NADPH); Mycobacterium tuberculosis [Fischer 2002]
- 25.8 s-1 for reduced flavodoxin mutant I92A (using cytochrome c as electron acceptor, for mutant I92A); Anabaena sp. [Goni 2008]
- 250 s-1 for NADPH (electron transfer via the enzyme to oxidized ferredoxin and further to cytochrome c); Spinacia oleracea [Carrillo 2003]
- 251.1 s-1 for NADPH (mutant lacking the beta-hairpin, pH 8.0, 30°C); Pisum sativum [Musumeci 2011]
- 252 s-1 for oxidized ferredoxin (pH 7.5, 25°C); Chlamydomonas reinhardtii [Terauchi 2009]
- 255 s-1 for oxidized [2Fe-2S]-[rubredoxin] (cosubstrate NADPH, pH 7, 25°C); Bacillus subtilis [Ittarat 2021]
- 258 s-1 for NADPH (in 50 mM Tris-HCl, pH 8, at 30°C); Leptospira interrogans [Nascimento 2007]
- 26 s-1 for reduced flavodoxin (recombinant mutant E139K, pH 8.0, 25°C, ionic strength of 100 mM); Anabaena sp. [Faro 2002]
- 26.5 s-1 for reduced flavodoxin mutant I92E (using cytochrome c as electron acceptor, for mutant I92E); Anabaena sp. [Goni 2008]
- 260 s-1 for reduced ferredoxin (wild-type, pH 8.2, 25°C); Toxoplasma gondii [Pandini 2006]
- 267 s-1 for NADPH (diaphorase activity, FNR-flavodoxin complex); Trichormus variabilis [Pueyo 1989]
- 27 s-1 for NADPH (electron transfer via the enzyme to Fe(CN)63-); Escherichia coli [Carrillo 2003]
- 27.5 s-1 for reduced flavodoxin mutant I59E (using cytochrome c as electron acceptor, for mutant I59E); Anabaena sp. [Goni 2008]
- 280 s-1 for reduced ferredoxin (recombinant mutant E139D, pH 8.0, 25°C, ionic strength of 28 mM); Anabaena sp. [Faro 2002]
- 3 s-1 for Fe(III)-EDTA (in the presence of 0.15 mM Fe(III)-EDTA, in the absence of free flavin, in 50 mM sodium phosphate (pH 7.0), at 25°C); Escherichia coli [Takeda 2010]
- 3.03 s-1 for NADH (for FprA in a flavin free assay, using 2,6-dichlorophenolindophenol as electron acceptor); Pseudomonas putida [Yeom 2009b]
- 3.09 s-1 for NADH (for FprB in a flavin free assay, using K3Fe(CN)6 as electron acceptor); Pseudomonas putida [Yeom 2009b]
- 3.11 s-1 for NADH (for FprA in a flavin free assay, using Fe(III)-citrate as electron acceptor); Pseudomonas putida [Yeom 2009a]
- 3.2 s-1 for NADH (pH 8.0, temperature not specified in the publication); Xanthomonas axonopodis [Tondo 2011]

References:
[Masaki 1979] Masaki, R.; Wada, K.; Matsubara, H. Isolation and characterization of two ferredoxin-NADP+ reductases from Spirulina platensis (1979), J. Biochem., 86, 951-962.
[Aliverti 1990] Aliverti, A.; Jansen, T.; Zanetti, G.; Ronchi, S.; Herrmann, R.G.; Curti, B. Expression in Escherichia coli of ferredoxin:NADP+ reductase from spinach. Bacterial synthesis of the holoflavoprotein and of an active enzyme form lacking the first 28 amino acid residues of the sequence (1990), Eur. J. Biochem., 191, 551-555.
[Rowell 1981] Rowell, P.; Diez, J.; Apte, S.K.; Stewart, W.D.P. Molecular heterogeneity of ferredoxin:NADP+ oxidoreductase from the cyanobacterium Anabaena cylindrica (1981), Biochim. Biophys. Acta, 657, 507-516.
[Gozzer 1977] Gozzer, C.; Zanetti, G.; Galliano, M.; Sacchi, G.A.; Minchiotti, L.; Curti, B. Molecular heterogeneity of ferredoxin-NADP+ reductase from spinach leaves (1977), Biochim. Biophys. Acta, 485, 278-290.
[Spano 1987] Spano, A.J.; Schiff, J.A. Purification, properties, and cellular localization of Euglena ferredoxin-NADP reductase (1987), Biochim. Biophys. Acta, 894, 484-498.
[Sancho 1988] Sancho, J.; Peleato, M.L.; Gomez-Moreno, C.; Edmondson, D.E. Purification and properties of ferredoxin-NADP+ oxidoreductase from the nitrogen-fixing cyanobacteria Anabaena variabilis (1988), Arch. Biochem. Biophys., 260, 200-207.
[Batie 1984a] Batie, C.J.; Kamin, H. Electron transfer by ferredoxin:NADP+ reductase. Rapid-reaction evidence for participation of a ternary complex (1984), J. Biol. Chem., 259, 11976-11985.
[Shin 1971] Shin, M. Ferredoxin-NADP reductase from spinach (1971), Methods Enzymol., 23, 440-447.
[Pueyo 1989] Pueyo, J.J.; Sancho, J.; Edmondson, D.E.; Gomez-Moreno, C. Preparation and properties of a cross-linked complex between ferredoxin-NADP+ reductase and flavodoxin (1989), Eur. J. Biochem., 183, 539-544.
[Bowsher 1993] Bowsher, C.G.; Dunbar, B.; Emes, M.J. The purification and properties of ferredoxin-NADP+ oxidoreductase from roots of Pisum sativum L. (1993), Protein Expr. Purif., 4, 512-518.
[Wan 2002] Wan, J.T.; Jarrett, J.T. Electron acceptor specificity of ferredoxin (flavodoxin):NADP+ oxidoreductase from Escherichia coli (2002), Arch. Biochem. Biophys., 406, 116-126.
[Seo 2004] Seo, D.; Kamino, K.; Inoue, K.; Sakurai, H. Purification and characterization of ferredoxin-NADP+ reductase encoded by Bacillus subtilis yumC (2004), Arch. Microbiol., 182, 80-89.
[Nogues 2004] Nogues, I.; Tejero, J.; Hurley, J.K.; Paladini, D.; Frago, S.; Tollin, G.; Mayhew, S.G.; Gomez-Moreno, C.; Ceccarelli, E.A.; Carrillo, N.; Medina, M. Role of the C-terminal tyrosine of ferredoxin-nicotinamide adenine dinucleotide phosphate reductase in the electron transfer processes with its protein partners ferredoxin and flavodoxin (2004), Biochemistry, 43, 6127-6137.
[Aliverti 2004] Aliverti, A.; Pandini, V.; Zanetti, G. Domain exchange between isoforms of ferredoxin-NADP+ reductase produces a functional enzyme (2004), Biochim. Biophys. Acta, 1696, 93-101.
[Ceccarelli 2004] Ceccarelli, E.A.; Arakaki, A.K.; Cortez, N.; Carrillo, N. Functional plasticity and catalytic efficiency in plant and bacterial ferredoxin-NADP(H) reductases (2004), Biochim. Biophys. Acta, 1698, 155-165.
[Fischer 2002] Fischer, F.; Raimondi, D.; Aliverti, A.; Zanetti, G. Mycobacterium tuberculosis FprA, a novel bacterial NADPH-ferredoxin reductase (2002), Eur. J. Biochem., 269, 3005-3013.
[Faro 2002] Faro, M.; Frago, S.; Mayoral, T.; Hermoso, J.A.; Sanz-Aparicio, J.; Gomez-Moreno, C.; Medina, M. Probing the role of glutamic acid 139 of Anabaena ferredoxin-NADP+ reductase in the interaction with substrates (2002), Eur. J. Biochem., 269, 4938-4947.
[Carrillo 2003] Carrillo, N.; Ceccarelli, E.A. Open questions in ferredoxin-NADP+ reductase catalytic mechanism (2003), Eur. J. Biochem., 270, 1900-1915.
[Teshima 2003] Teshima, K.; Fujita, S.; Hirose, S.; Nishiyama, D.; Kurisu, G.; Kusunoki, M.; Kimata-Ariga, Y.; Hase, T. A ferredoxin Arg-Glu pair important for efficient electron transfer between ferredoxin and ferredoxin-NADP(+) reductase (2003), FEBS Lett., 546, 189-194.
[Bittel 2003] Bittel, C.; Tabares, L.C.; Armesto, M.; Carrillo, N.; Cortez, N. The oxidant-responsive diaphorase of Rhodobacter capsulatus is a ferredoxin (flavodoxin)-NADP(H) reductase (2003), FEBS Lett., 553, 408-412.
[Grzyb 2004] Grzyb, J.; Waloszek, A.; Latowski, D.; Wieckowski, S. Effect of cadmium on ferredoxin:NADP+ oxidoreductase activity (2004), J. Inorg. Biochem., 98, 1338-1346.
[Decottignies 2003] Decottignies, P.; Flesch, V.; Gerard-Hirne, C.; Le Marechal, P. Role of positively charged residues in Chlamydomonas reinhardtii ferredoxin-NADP+-reductase (2003), Plant Physiol. Biochem., 41, 637-642.
[Catalano-Dupuy 2006] Catalano-Dupuy, D.L.; Orecchia, M.; Rial, D.V.; Ceccarelli, E.A. Reduction of the pea ferredoxin-NADP(H) reductase catalytic efficiency by the structuring of a carboxyl-terminal artificial metal binding site (2006), Biochemistry, 45, 13899-13909.
[Pandini 2006] Pandini, V.; Caprini, G.; Tedeschi, G.; Seeber, F.; Zanetti, G.; Aliverti, A. Roles of the species-specific subdomain and the N-terminal peptide of Toxoplasma gondii ferredoxin-NADP+ reductase in ferredoxin binding (2006), Biochemistry, 45, 3563-3571.
[Thomsen-Ziegler 2004] Thomsen-Ziegler, N.; Pandini, V.; Caprini, G.; aliverti, A.; Cramer, J.; Selzer, P.M.; Zanetti, G.; Seeber, F. A single in vivo-selected point mutation in the active center of Toxoplasma gondii ferredoxin-NADP+ reductase leads to an inactive enzyme with greatly enhanced affinity for ferredoxin (2004), FEBS Lett., 576, 375-380.
[Milani 2007] Milani, M.; Balconi, E.; Aliverti, A.; Mastrangelo, E.; Seeber, F.; Bolognesi, M.; Zanetti, G. Ferredoxin-NADP(+) reductase from Plasmodium falciparum undergoes NADP(+)-dependent dimerization and inactivation: functional and crystallographic analysis (2007), J. Mol. Biol., 367, 501-513.
[Nascimento 2007] Nascimento, A.S.; Catalano-Dupuy, D.L.; Bernardes, A.; Neto, M.d.e..O.; Santos, M.A.; Ceccarelli, E.A.; Polikarpov, I. Crystal structures of Leptospira interrogans FAD-containing ferredoxin-NADP+ reductase and its complex with NADP+ (2007), BMC Struct. Biol., 7, 69.
[Goni 2008] Goni, G.; Serrano, A.; Frago, S.; Hervas, M.; Peregrina, J.R.; De la Rosa, M.A.; Gomez-Moreno, C.; Navarro, J.A.; Medina, M. Flavodoxin-mediated electron transfer from photosystem I to ferredoxin-NADP+ reductase in Anabaena: role of flavodoxin hydrophobic residues in protein-protein interactions (2008), Biochemistry, 47, 1207-1217.
[Peregrina 2009] Peregrina, J.R.; Herguedas, B.; Hermoso, J.A.; Martinez-Julvez, M.; Medina, M. Protein motifs involved in coenzyme interaction and enzymatic efficiency in anabaena ferredoxin-NADP+ reductase (2009), Biochemistry, 48, 3109-3119.
[Crobu 2009] Crobu, D.; Canevari, G.; Milani, M.; Pandini, V.; Vanoni, M.A.; Bolognesi, M.; Zanetti, G.; Aliverti, A. Plasmodium falciparum ferredoxin-NADP+ reductase His286 plays a dual role in NADP(H) binding and catalysis (2009), Biochemistry, 48, 9525-9533.
[Balconi 2009] Balconi, E.; Pennati, A.; Crobu, D.; Pandini, V.; Cerutti, R.; Zanetti, G.; Aliverti, A. The ferredoxin-NADP+ reductase/ferredoxin electron transfer system of Plasmodium falciparum (2009), FEBS J., 276, 3825-3836.
[Ikeda 2009] Ikeda, T.; Nakamura, M.; Arai, H.; Ishii, M.; Igarashi, Y. Ferredoxin-NADP reductase from the thermophilic hydrogen-oxidizing bacterium, Hydrogenobacter thermophilus TK-6 (2009), FEMS Microbiol. Lett., 297, 124-130.
[Yeom 2009a] Yeom, J.; Jeon, C.O.; Madsen, E.L.; Park, W. Ferredoxin-NADP+ reductase from Pseudomonas putida functions as a ferric reductase (2009), J. Bacteriol., 191, 1472-1479.
[Yeom 2009b] Yeom, J.; Jeon, C.O.; Madsen, E.L.; Park, W. In vitro and in vivo interactions of ferredoxin-NADP+ reductases in Pseudomonas putida (2009), J. Biochem., 145, 481-491.
[Morsy 2008] Morsy, F.; Nakajima, M.; Yoshida, T.; Fujiwara, T.; Sakamoto, T.; Wada, K. Subcellular localization of ferredoxin-NADP+ oxidoreductase in phycobilisome retaining oxygenic photosysnthetic organisms (2008), Photosynth. Res., 95, 73-85.
[Lei 2010] Lei, C.; Rider, S.D.; Wang, C.; Zhang, H.; Tan, X.; Zhu, G. The apicomplexan Cryptosporidium parvum possesses a single mitochondrial-type ferredoxin and ferredoxin:NADP+ reductase system (2010), Protein Sci., 19, 2073-2084.
[Takeda 2010] Takeda, K.; Sato, J.; Goto, K.; Fujita, T.; Watanabe, T.; Abo, M.; Yoshimura, E.; Nakagawa, J.; Abe, A.; Kawasaki, S.; Niimura, Y. Escherichia coli ferredoxin-NADP+ reductase and oxygen-insensitive nitroreductase are capable of functioning as ferric reductase and of driving the Fenton reaction (2010), Biometals, 23, 727-737.
[Bowsher 2011] Bowsher, C.G.; Eyres, L.M.; Gummadova, J.O.; Hothi, P.; McLean, K.J.; Munro, A.W.; Scrutton, N.S.; Hanke, G.T.; Sakakibara, Y.; Hase, T. Identification of N-terminal regions of wheat leaf ferredoxin NADP+ oxidoreductase important for interactions with ferredoxin (2011), Biochemistry, 50, 1778-1787.
[Musumeci 2011] Musumeci, M.A.; Botti, H.; Buschiazzo, A.; Ceccarelli, E.A. Swapping FAD binding motifs between plastidic and bacterial ferredoxin-NADP(H) reductases (2011), Biochemistry, 50, 2111-2122.
[Tondo 2011] Tondo, M.L.; Musumeci, M.A.; Delprato, M.L.; Ceccarelli, E.A.; Orellano, E.G. Structural-functional characterization and physiological significance of ferredoxin-NADP reductase from Xanthomonas axonopodis pv. citri (2011), PLoS ONE, 6, e27124.
[Bortolotti 2014] Bortolotti, A.; Sanchez-Azqueta, A.; Maya, C.M.; Velazquez-Campoy, A.; Hermoso, J.A.; Medina, M.; Cortez, N. The C-terminal extension of bacterial flavodoxin-reductases: involvement in the hydride transfer mechanism from the coenzyme (2014), Biochim. Biophys. Acta, 1837, 33-43.
[Szczepaniak 2013] Szczepaniak, K.; Worch, R.; Grzyb, J. Ferredoxin NADP+ oxidoreductase in junction with CdSe/ZnS quantum dots Characteristics of an enzymatically active nanohybrid (2013), J. Phys. Condens. Matter, 25, 194162 .
[Seo 2015b] Seo, D.; Naito, H.; Nishimura, E.; Sakurai, T. Replacement of Tyr50 stacked on the si-face of the isoalloxazine ring of the flavin adenine dinucleotide prosthetic group modulates Bacillus subtilis ferredoxin-NADP+ oxidoreductase activity toward NADPH (2015), Photosynth. Res., 125, 321-328 .
[Vorphal 2017] Vorphal, M.A.; Bruna, C.; Wandersleben, T.; Dagnino-Leone, J.; Lobos-Gonzalez, F.; Uribe, E.; Martinez-Oyanedel, J.; Bunster, M. Molecular and functional characterization of ferredoxin NADP(H) oxidoreductase from Gracilaria chilensis and its complex with ferredoxin (2017), Biol. Res., 50, 39 .
[Martinez-Julvez 2018] Martinez-Julvez, M.; Goñi, G.; Perez-Amigot, D.; Laplaza, R.; Ionescu, I.; Petrocelli, S.; Tondo, M.; Sancho, J.; Orellano, E.; Medina, M. Identification of inhibitors targeting ferredoxin-NADP+ reductase from the Xanthomonas citri subsp. citri phytopathogenic bacteria (2018), Molecules, 23, E19 .
[Seo 2018] Seo, D.; Asano, T. C-terminal residues of ferredoxin-NAD(P)+ reductase from Chlorobaculum tepidum are responsible for reaction dynamics in the hydride transfer and redox equilibria with NADP+/NADPH (2018), Photosynth. Res., 136, 275-290 .
[Seo 2014] Seo, D.; Asano, T.; Komori, H.; Sakurai, T. Role of the C-terminal extension stacked on the re-face of the isoalloxazine ring moiety of the flavin adenine dinucleotide prosthetic group in ferredoxin-NADP+ oxidoreductase from Bacillus subtilis (2014), Plant Physiol. Biochem., 81, 143-148 .
[Terauchi 2009] Terauchi, A.M.; Lu, S.-F.; Zaffagnini, M.; Tappa, S.; Hirasawa, M.; Tripathy, J.N.; Knaff, D.B.; Farmer, P.J.; Lemaire, S.D.; Hase, T.; Merchant, S.S. Pattern of expression and substrate specificity of chloroplast ferredoxins from Chlamydomonas reinhardtii (2009), J. Biol. Chem., 284, 25867-25878 .
[Ittarat 2021] Ittarat, W.; Sato, T.; Kitashima, M.; Sakurai, H.; Inoue, K.; Seo, D. Rubredoxin from the green sulfur bacterium Chlorobaculum tepidum donates a redox equivalent to the flavodiiron protein in an NAD(P)H dependent manner via ferredoxin-NAD(P)+ oxidoreductase (2021), Arch. Microbiol., 203, 799-808 .
[Perez-Amigot 2019] Perez-Amigot, D.; Taleb, V.; Boneta, S.; Anoz-Carbonell, E.; Sebastian, M.; Velazquez-Campoy, A.; Polo, V.; Martinez-Julvez, M.; Medina, M. Towards the competent conformation for catalysis in the ferredoxin-NADP+ reductase from the Brucella ovis pathogen (2019), Biochim. Biophys. Acta, 1860, 148058.